A working model of methuosis: Nascent macropinosomes generated from lamellipodial membrane projections enter the cell and coalesce to form large fluid-filled vacuoles
Methuosis. William A. Maltese, et al. Am J Pathol. 2014 Jun;184(6):1630-1642. PMC4044715, F3

A working model of methuosis: Nascent macropinosomes generated from lamellipodial membrane projections enter the cell and coalesce to form large fluid-filled vacuoles. The latter are unable to recycle like normal macropinosomes, but rapidly mature to form a stable vacuole population with some characteristics of late endosomes (Rab7 and LAMP1). In contrast to functional late endosomes, the vacuoles do not sequester acidotropic markers (LysoTracker and acridine orange) or fuse with pre-existing lysosomes. It remains to be determined if the vacuoles have the capacity to disrupt protein trafficking in the clathrin-dependent pathway or merge with early endosomes or late multivesicular endosomes. Although there is good evidence that the macropinosome-derived vacuoles are distinct from autophagosomes, it will be important to determine whether the accumulation of vacuoles or associated changes in the metabolic state of the cell may have an impact on macroautophagy. A central question for future study is how vacuolization of macropinosomes or late endosomes leads to loss of membrane integrity and necrotic cell death. Contributing factors, which are not mutually exclusive, could include compromised mitochondrial energy metabolism, mitochondrial outer membrane permeability (MOMP), lysosomal membrane permeability (LMP), or ER stress. AIF, apoptosis-inducing factor; Cyt c, cytochrome c.
